Pathway figure: Schematic diagram of the molecular mechanisms underlying NOTCH2-regulated EMT
Paper: NOTCH2 negatively regulates metastasis and epithelial-Mesenchymal transition via TRAF6/AKT in nasopharyngeal carcinoma. You Zou, et al. J Exp Clin Cancer Res. 2019;38:456. PMC6836530, Fig. 8
Text mining of the figure suggests these Homo sapiens genes: NOTCH2, TRAF6, CDH1

Caption: Schematic diagram of the molecular mechanisms underlying NOTCH2-regulated EMT. In NPC cells, NOTCH2 interacts with TRAF6; however, NOTCH2 expression is dramatically reduced upon carcinogenic factor stimulus. TRAF6 activates the non-canonical AKT pathway. AKT activation leads to the induction of vimentin and repression of E-cadherin, which are necessary for cancer cell EMT and migration
